Automatic matches of the figure's words to Homo sapiens gene names (unchecked): SOD1, SOD2, SOD3, CAT, CRAT, GLYAT, TP53, TP63, TP73, TKTL1, MAPK1, MAPK3, MAPK11, MAPK12, MAPK13, MAPK14, MAPK8, MAPK9, MAPK10, NFKB2, NFKB1, GABPA, NFE2L2, PRKAA1, PRKAA2, PRKAB1, PRKAB2, PRKAG1, PRKAG2, PRKAG3, FOS, FOSB, JUN, JUNB, JUND, KCNH2, CUZD1, CREB1, CREB3, CREB5, CREB3L1, CREB3L2, CREB3L3, CREB3L4, CREM, ATF1, ATF2, APEX1, MAF, MAFA, MAFB, MAFF, MAFG, MAFK, TEAD1, TFPI2, FOSL1, FOSL2

Caption: The antioxidant signaling pathway is regulated by quercetin. Environmental factors increase the production of ROS. The mitochondrial electron transport chain is another robust source of intracellular ROS generation. Quercetin can regulate the enzyme-mediated antioxidant defense system and the non-enzyme-dependent antioxidant defense system. It can also restrict signal pathways such as NRFB, AMPK, and MAPK caused by ROS to promote the antioxidant defense system and maintain oxidative balance. ROS, in turn, enhance the production of APE1/Ref1 and the activation of several signaling events, including p53-mediated apoptotic events, MAPK pathways, the NF-E2-related factor (NRF2)-mediated activation of genes containing antioxidant response element (ARE), and NF-κB [67,154,155]
Paper: Can Compounds of Natural Origin Be Important in Chemoprevention? Anticancer Properties of Quercetin, Resveratrol, and Curcumin—A Comprehensive Review. Elżbieta Cecerska-Heryć, et al. Int J Mol Sci. 2024 Apr;25(8). PMC11050349, F7
Pathway figure: Antioxidant signaling pathway is regulated by quercetin
